Organism: Escherichia coli K-12 MG1655
Source: RegulonDB 14.5
Location: 3377815-3378651, reverse strand
Promoter sequences: the transcription start is the capital letter

Genes in order:
1. rplM (b3231): 50S ribosomal subunit protein L13
2. rpsI (b3230): 30S ribosomal subunit protein S9

Transcription units:
- rpsI; ends at a mapped terminator. Weak evidence, PMID 14529615, 15126466.
- rplM, rpsI, from promoter rplMp, start -157 from rplM, sequence acctgtcacaaatcacaaaaaggggtcgatctttgaccccgacttctctataatcctgcgAccccacgttacaagaaagtt; repressed by Fis, CRP-cyclic-AMP, DksA-ppGpp, FNR, RplM; ends at a mapped terminator. Strong evidence, PMID 14529615, 15126466, 31188443, 3884974.

Operon: rplM-rpsI
